CtsR regulon
Lactococcus lactis subsp. cremoris SK11, RegPrecise 3

Biological process: Heat shock response
Effector: Heat shock
Regulator family: CtsR
Regulator locus tag: LACR_0665
Regulog: CtsR - Streptococcaceae
Regulator type: Transcription factor
Regulation mode: repressor
Size: 8 genes in 5 operons
Method: comparative genomics reconstruction; positions are relative to the first gene's start codon

Regulated operons:
- groS-groL. Site: TTTCTCTTGACTAAATCTGACCAT at -95 (score 5.9). Genes: groS (LACR_0439): Heat shock protein 60 family co-chaperone GroES; groL (LACR_0440): Heat shock protein 60 family chaperone GroEL.
- yffA-clpE. Site: ATGGTCAAATATGGTCAAGCTTTT at -119 (score -0.4). Genes: yffA (LACR_0577): Hypothetical protein; clpE (LACR_0578): ATP-dependent Clp protease, ATP-binding subunit ClpE.
- clpP. Site: TTTTCTTTGACCTTTTTTGACCAA at -110 (score 6.8). Genes: clpP (LACR_0700): ATP-dependent Clp protease proteolytic subunit (EC 3.4.21.92).
- ctsR-clpC. Site: ATAGTCAGTAATAGTCAAAGATTA at -56 (score 0.4). Genes: ctsR (LACR_0665): Stress and heat shock response transcriptional regulator CtsR, CtsR family; clpC (LACR_0666): ATP-dependent Clp protease ATP-binding subunit ClpC.
- clpB. Site: AAAAGCTTGACCATTACTGACTAA at -98 (score 6.3). Genes: clpB (LACR_1612): ATP-binding subunit of Clp protease and DnaK/DnaJ chaperones.
